Nitrogen fixation: reactions of human microbiome metabolites

Source: MiMeDB, the Microbial Metabolites Database

Reactions (main precursor => main product):
Nitrogen => Hydrogen; enzyme: Nitrogenase iron protein; found in 192 microbes, among them marisnigri, Methanothermobacter thermautotrophicus, Methanococcus voltae, Methanobacterium ivanovii, Methanothermococcus thermolithotrophicus, Methanococcus maripaludis, Methanosarcina barkeri, Methanothermobacter marburgensis, Methanocella arvoryzae, Methanospirillum hungatei, Methanocaldococcus jannaschii, Methanosarcina mazei, Magnetococcus marinus, Syntrophobacter fumaroxidans, Chlorobium phaeobacteroides, Rhodobacter sphaeroides, Desulfotomaculum reducens, Chlorobium phaeovibrioides, Stutzerimonas stutzeri, Roseiflexus sp. RS-1, Alkaliphilus metalliredigens, Roseiflexus castenholzii, Frankia sp. EAN1pec, Methylobacterium sp. 4-46, Candidatus Desulforudis audaxviator, Chlorobium limicola, Chlorobaculum parvum, Prosthecochloris aestuarii, Pelodictyon phaeoclathratiforme, Acidithiobacillus ferrooxidans, Klebsiella pneumoniae, Candidatus Azobacteroides pseudotrichonymphae, Cyanothece sp. PCC 7424, Desulfatibacillum aliphaticivorans, Cyanothece sp. PCC 7425, Methylobacterium nodulans, Desulfobacterium autotrophicum, Tolumonas auensis, Desulfovibrio magneticus, Teredinibacter turnerae, Desulfovibrio salexigens, Rhodobacter capsulatus, Cyanothece sp. ATCC 51142, Nostoc sp. PCC 7120, Trichodesmium erythraeum, Rhodospirillum rubrum, Clostridium pasteurianum, Azotobacter vinelandii, Sinorhizobium meliloti, Rhizobium leguminosarum, Rhizobium etli, Bradyrhizobium japonicum, Azotobacter chroococcum, Acidithiobacillus ferridurans, Frankia alni, Anabaena variabilis, Trichormus azollae, Azospirillum brasilense, Rhizobium sp. NGR234, Pantoea agglomerans, Azorhizobium caulinodans, Anabaena sp. L-31, Frankia sp. FaC1, Nostoc sp. MUN8820, Desulfovibrio gigas, Leptolyngbya boryana, Rhodopseudomonas palustris, Frankia sp. CcI3, Synechococcus sp. JA-2-3B'a(2-13), Synechococcus sp. JA-3-3Ab, Chlorobium chlorochromatii, Chlorobium luteolum, Dehalococcoides mccartyi, Alcaligenes faecalis, Mastigocladus laminosus, Dechloromonas aromatica, Nostoc sp. PCC 6720, Cyanothece sp. PCC 8801, Ruminiclostridium cellobioparum, Zymomonas mobilis, Pectobacterium atrosepticum, Wolinella succinogenes, Chlorobium tepidum, acetobutylicum, Mesorhizobium japonicum, Gluconacetobacter diazotrophicus; source RHEA